TRADD: pathway-derived functional interactions
Reactome functional interaction network. Organism: Homo sapiens.

TRADD acts on [activation, same complex, same reaction, shared input] CASP2, MAP3K5.
TRADD acts on [activation] BID, CASP3, MAP2K3, MAP2K4, MAP2K7, MAP3K1, MAP3K14, MAP4K2, MAP4K3, MAP4K4, MAP4K5, NFKB1, NRK, OGT, RACK1, RELA, RIPK3, SMPD1, SMPD3, STUB1, TNIK, TXN.
TRADD acts on [catalysis] PIK3CA, PIK3CB, PIK3CG, PRKCA, PRKCB, PRKCD, PRKCE, PRKCG, PRKCH.
TRADD acts on and is acted on by [activation, catalysis, same complex, same reaction, shared input] BIRC2, BIRC3, RIPK1, SPATA2, TRAF2.
TRADD acts on and is acted on by [catalysis, same complex, same reaction, shared input] RBCK1, RNF31, SHARPIN, TNF, TNFRSF1A.
TRADD acts on and is inhibited (-) by [activation, inhibition, same complex, shared input] OPTN.
TRADD is acted on by [activation, same complex, shared input] CLIP3, TRAF1.
TRADD is acted on by [activation] CAV1, RFFL.
TRADD is acted on by [catalysis, same complex, shared input] TAX1BP1.
TRADD is acted on by [catalysis] LTB, MAPKAPK2, ULK1.
TRADD is functionally linked, without direction, to [activation, catalysis, inhibition, same complex, same reaction, shared input] CASP8, CYLD.
TRADD is functionally linked, without direction, to [activation, catalysis, inhibition, same complex, shared input] TNFAIP3.
TRADD is functionally linked, without direction, to [activation, inhibition, same complex, same reaction, shared input] FADD.
TRADD is functionally linked, without direction, to [activation, inhibition, same complex, shared input] CHUK, IKBKB, IKBKG.
TRADD is functionally linked, without direction, to [catalysis, inhibition, same complex, shared input] RPS27A, UBA52, UBB, UBC.
TRADD is functionally linked, without direction, to [catalysis, inhibition, shared input] UBE2L3.
TRADD is functionally linked, without direction, to [same complex, same reaction, shared input] CDK4, IKBKE, MIB2, STAT1, TBK1, TNFRSF10A, TNFRSF10B, TNFSF10.
TRADD is functionally linked, without direction, to [same complex, shared input] CRADD, MADD, MAP3K3, MAP3K7, PRKCI, PRKCZ, SQSTM1, TAB1, TAB2, TAB3, TANK, TNFSF12, UBE2D1.
TRADD is functionally linked, without direction, to [same complex] CASP10, PIDD1, PLEKHG5, TRAF6.
TRADD is functionally linked, without direction, to [same reaction] CTSD, DAXX, FAS, FASLG, NSMAF.
TRADD is functionally linked, without direction, to [shared input] BAG4, TNFRSF1B.
TRADD is inhibited by (-) [inhibition, same complex, same reaction, shared input] CFLAR.